styrene oxide
organism not stated, Comparative Toxicogenomics Database, MeSH C013690

Effects on cell and tissue processes:
- styrene oxide results in increased DNA alkylation (PMID 25986970)
